Candidate Homo sapiens genes, from OCR of the figure and alias matching: DLL4, ESM1, CDK1

Caption: Mechanism diagram. Overexpressed ESM1 upregulated CDK1 and p21 mediated G2/M-phase transition, cell proliferation, cell migration, cell invasion, and accumulation of tumor mutation burden (TMB) via DLL4-Notch signaling pathway.
Paper: EMS1/DLL4-Notch Signaling Axis Augments Cell Cycle-Mediated Tumorigenesis and Progress in Human Adrenocortical Carcinoma. Yu-Gang Huang, et al. Front Oncol. 2021;11:771579. PMC8631517, F9
Pathway figure: EMS1/DLL4-Notch Signaling Axis Augments Cell Cycle-Mediated Tumorigenesis and Progress in Human Adrenocortical Carcinoma
